An enzyme

## Reaction
17alpha,20alpha-dihydroxypregn-4-en-3-one + NAD(P)+ = 17alpha-hydroxyprogesterone + NAD(P)H + H+

## Reactions in KEGG
20alpha-Hydroxy-4-pregnen-3-one + NAD+ <=> Progesterone + NADH + H+ (R02207)
20alpha-Hydroxy-4-pregnen-3-one + NADP+ <=> Progesterone + NADPH + H+ (R02209)
5alpha-Pregnan-20alpha-ol-3-one + NADP+ <=> 5alpha-Pregnane-3,20-dione + NADPH + H+ (R08958)
5alpha-Pregnane-3alpha,20alpha-diol + NADP+ <=> Allopregnanolone + NADPH + H+ (R08959)
17alpha,20alpha-Dihydroxypregn-4-en-3-one + NADP+ <=> 17alpha-Hydroxyprogesterone + NADPH + H+ (R03325)

## Substrates
17alpha,20alpha-dihydroxypregn-4-en-3-one; NAD+; NADP+

## Products
17alpha-hydroxyprogesterone; NADH; NADPH; H+

## Pathways
Steroid hormone biosynthesis (map00140)
Metabolic pathways (map01100)

This enzyme is 20alpha-hydroxysteroid dehydrogenase.
EC 1.1.1.149
Class: Oxidoreductases > Acting on the CH-OH group of donors > With NAD+ or NADP+ as acceptor
Systematic name: 20alpha-hydroxysteroid:NAD(P)+ 20-oxidoreductase
Also called: 20alpha-hydroxy steroid dehydrogenase; 20alpha-HSD; 20alpha-HSDH

## Comment
Re-specific with respect to NAD(P)+ (cf. EC 1.1.1.62 17beta-estradiol 17-dehydrogenase).

## Orthologs
20alpha/3alpha-hydroxysteroid dehydrogenase / dihydrodiol dehydrogenase (AKR1C1, K00212): human AKR1C1
20alpha-hydroxysteroid dehydrogenase (K05295)

## History
EC 1.1.1.149 created 1972, deleted 1983, reinstated 1986

## References
Shikita M et al. Further studies on 20-alpha-hydroxysteroid dehydrogenase of rat testes. Biochemistry 6:1760-4 (1967) PMID:4382486
Strickler RC et al. Human placental 17 beta-estradiol dehydrogenase and 20 alpha-hydroxysteroid dehydrogenase. Two activities at a single enzyme active site. J Biol Chem 256:316-21 (1981) PMID:6935192
